KIR2DL5A
Organism: Homo sapiens
Protein name: Killer cell immunoglobulin-like receptor 2DL5A

Receptors in cell-cell communication lists:
- PVR (Poliovirus receptor): listed by ConnectomeDB2025, NicheNet v2; most lists have ligand and receptor the other way round; PMID 36377656
- TMEM167A (Protein kish-A): listed by Cellinker (via LIANA), NicheNet v2
- LEPR (Leptin receptor): listed by NicheNet v2
- VSIG4 (V-set and immunoglobulin domain-containing protein 4): listed by NicheNet v2